Caption: Altered metabolic pathways in small cell lung cancer (SCLC) patients. Mapped metabolites are based on their KEGG IDs to classify their involvement in different pathways. Red and blue nodes indicate altered metabolites in the study and pink nodes represent metabolites involved in the pathway that were not investigated in the study. Red color codes represent decreased metabolite, while blue increased metabolite concentrations in SCLC compared to healthy controls. BCCA: Branched-chain amino acid, TCA: tricarboxylic acid. (For interpretation of the references to color in this figure legend, the reader is referred to the Web version of this article.)
Paper: Identifying metabolic alterations in newly diagnosed small cell lung cancer patients. Shona Pedersen, et al. Metabol Open. 2021 Dec;12:100127. PMC8455369, F4
Pathway figure: Identifying metabolic alterations in newly diagnosed small cell lung cancer patients
